Drug: Pimitespib (JAN)
KEGG drug D11920
Also called: Jeselhy (TN)

[Properties]
  Formula: C25H26N8O
  Exact mass: 454.2230
  Mol weight: 454.53

[Efficacy]
  Antineoplastic, Hsp 90 inhibitor

[Targets]
  HSP90

[Pathways of the targets]
  PI3K-Akt signaling pathway (hsa04151)
  Estrogen signaling pathway (hsa04915)

[Interactions]
  CYP inhibition: CYP3A
  Transporter inhibition: SLC47A1, SLC47A2

[Class]
  Metabolizing enzyme inhibitor
  DG02852  CYP3A/CYP3A4 inhibitor
  Transporter inhibitor
  DG02864  SLC47A1 inhibitor
  DG03110  SLC47A2 inhibitor

[Classification]
  Therapeutic category of drugs in Japan > 4  Agents affecting cellular function > 42  Antineoplastics > 429  Miscellaneous > 4291  Other Antitumors
  Drug groups > Metabolizing enzyme inhibitor > DG02852  CYP3A/CYP3A4 inhibitor
  Drug groups > Transporter inhibitor > DG02864  SLC47A1 inhibitor
  Drug groups > Transporter inhibitor > DG03110  SLC47A2 inhibitor
  Target-based classification of drugs > Not elsewhere classified > Genetic information processing > Chaperone and folding catalyst > HSP90
  New drug approvals in Japan [br08318.html] > Drugs with new active ingredients
  New drug approvals in the USA, Europe and Japan [br08328.html] > Approval dates by FDA, EMA and PMDA
  Drug metabolizing enzymes and transporters [br08309.html] > Drug metabolizing enzymes
  Drug metabolizing enzymes and transporters [br08309.html] > Drug transporters

[Comment]
  Therapeutic category: 4291
  Product: D11920<JP>

[Cross-references]
  PubChem: 497620333
